Category: Brain Embolism and Thrombosis
Organism: Homo sapiens
Source: DisGeNet, disease

Members (2):
1. PLAT, PLAU